PHK
Oryctolagus cuniculus, iPTMnet

Note: the organism is that of the substrates

Substrates (phosphorylation sites) (2):
- TNNI2 (troponin I2, fast skeletal type): T12 (UniProt); PMID 4369265
- TNNI3 (troponin I3, cardiac type): S22 (UniProt); PMID 2226863
